Organism: Homo sapiens
Type: enzyme
EC: 2.3.2.23, 2.3.2.24
General function: Involved in ubiquitin-protein ligase activity
Specific function: Accepts ubiquitin from the E1 complex and catalyzes its covalent attachment to other proteins. In vitro catalyzes 'Lys-11'- and 'Lys-48'-linked polyubiquitination. Acts as an essential factor of the anaphase promoting complex/cyclosome (APC/C), a cell cycle-regulated ubiquitin ligase that controls progression through mitosis. Acts by initiating 'Lys-11'-linked polyubiquitin chains on APC/C substrates, leading to the degradation of APC/C substrates by the proteasome and promoting mitotic exit.
Domains: UQ_con (PF00179)

Reactions:
Adenosine triphosphate + ubiquitin + protein lysine = Adenosine monophosphate + Pyrophosphate + protein N-ubiquityllysine (experimental data)

Pathways:
protein ubiquitination; Ubiquitin mediated proteolysis (map04120)

Associated metabolites:
Adenosine monophosphate; Pyrophosphate; Adenosine triphosphate; Phosphate

Gene Ontology:
Biological process: phosphatidylinositol-mediated signaling; cell division; activation of anaphase-promoting complex activity; spindle organization; exit from mitosis; mitosis; anaphase-promoting complex-dependent proteasomal ubiquitin-dependent protein catabolic process; mitotic cell cycle spindle assembly checkpoint; negative regulation of ubiquitin-protein ligase activity involved in mitotic cell cycle; positive regulation of ubiquitin-protein ligase activity involved in mitotic cell cycle; protein K48-linked ubiquitination; protein K11-linked ubiquitination; cyclin catabolic process; free ubiquitin chain polymerization; positive regulation of exit from mitosis
Cellular component: cytosol; nucleoplasm; anaphase-promoting complex
Function: binding; catalytic activity; nucleoside binding; purine nucleoside binding; adenyl nucleotide binding; adenyl ribonucleotide binding; atp binding; ligase activity; ligase activity, forming carbon-nitrogen bonds; acid-amino acid ligase activity; ubiquitin-protein ligase activity; small conjugating protein ligase activity
Molecular function: ATP binding; ubiquitin-protein ligase activity
Process: metabolic process; biological regulation; regulation of biological process; regulation of metabolic process; regulation of macromolecule metabolic process; protein ubiquitination; macromolecule metabolic process; macromolecule modification; protein modification process; post-translational protein modification; regulation of protein metabolic process; protein modification by small protein conjugation or removal; protein modification by small protein conjugation

References:
PMID 15489334, PMID 19413330, PMID 11780052, PMID 20061386, PMID 9122200, PMID 15558010, PMID 18485873, PMID 19820702, PMID 19822757, PMID 11927573

Protein: Ubiquitin-conjugating enzyme E2 C (gene UBE2C, UniProt O00762, HMDBP00649, locus 20q13.12); also called UbcH10, Ubiquitin carrier protein C, Ubiquitin-protein ligase C